Organism: Baumannia cicadellinicola subsp. Homalodisca coagulata

Member: Phosphomethylpyrimidine synthase, gene thiC (BCI_0041), UniProt Q1LU45, EC 4.1.99.17
  5-amino-1-(5-phospho-beta-D-ribosyl)imidazole + S-adenosyl-L-methionine = 4-amino-2-methyl-5-(phosphooxymethyl)pyrimidine + CO + 5'-deoxyadenosine + formate + L-methionine + 3 H(+) [RHEA:24840]
  Cofactors: [4Fe-4S] cluster
  Function: Catalyzes the synthesis of the hydroxymethylpyrimidine phosphate (HMP-P) moiety of thiamine from aminoimidazole ribotide (AIR) in a radical S-adenosyl-L-methionine (SAM)-dependent reaction.
  Evidence for the pathway: by sequence model
Member: Thiazole synthase, gene thiG (BCI_0045), UniProt Q1LU41, EC 2.8.1.10
  [ThiS sulfur-carrier protein]-C-terminal-Gly-aminoethanethioate + 2-iminoacetate + 1-deoxy-D-xylulose 5-phosphate = [ThiS sulfur-carrier protein]-C-terminal Gly-Gly + 2-[(2R,5Z)-2-carboxy-4-methylthiazol-5(2H)-ylidene]ethyl phosphate + 2 H2O + H(+) [RHEA:26297]
  Location: Cytoplasm
  Function: Catalyzes the rearrangement of 1-deoxy-D-xylulose 5-phosphate (DXP) to produce the thiazole phosphate moiety of thiamine. Sulfur is provided by the thiocarboxylate moiety of the carrier protein ThiS. In vitro, sulfur can be provided by H(2)S.
  Evidence for the pathway: by sequence model

Pathway: thiamine diphosphate biosynthesis (cofactor biosynthesis) in Baumannia cicadellinicola subsp. Homalodisca coagulata.
